Pathway figure: Overexpression of Hydroxynitrile Lyase in Cassava Roots Elevates Protein and Free Amino Acids while Reducing Residual Cyanogen Levels
Paper: Overexpression of Hydroxynitrile Lyase in Cassava Roots Elevates Protein and Free Amino Acids while Reducing Residual Cyanogen Levels. Narayanan N. Narayanan, et al. PLoS One. 2011;6(7):e21996. PMC3143114, F7

Caption: Proposed pathway of linamarin synthesis and breakdown in cassava roots. Transgenic cassava overexpressing HNL leads to decrease in steady state levels of linamarin in roots and reductions in both acetone cyanohydrin and cyanide levels after processing. In addition, there is an increase in total HNL protein which ultimately leads to increase in total protein level in roots. Two small blue arrows indicate either decrease or increase levels in roots.
